A KEGG ortholog group

Pathways:
* beta-Lactam resistance (map01501)

Modules:
* Carbapenem resistance (M00851)

Functional classification:
* KEGG Orthology (KO) > Brite Hierarchies > Protein families: signaling and cellular processes > Antimicrobial resistance genes
* Enzymes > 3. Hydrolases > 3.5  Acting on carbon-nitrogen bonds, other than peptide bonds > 3.5.2  In cyclic amides > 3.5.2.6  beta-lactamase
* Antimicrobial resistance genes > Gene variants > beta-Lactamase genes > Class A [MT]
* Antimicrobial resistance: KEGG signatures [br01600.html] > Signature KOs for antimicrobial resistance

This ortholog is beta-lactamase class A SME.
KEGG ortholog K22346
Symbol: blaSME
EC: 3.5.2.6

Cross-references:
* COG: COG2367
* GO: 0008800

References:
* Naas T et al. Cloning and sequence analysis of the gene for a carbapenem-hydrolyzing class A beta-lactamase, Sme-1, from Serratia marcescens S6. Antimicrob Agents Chemother 38:1262-70 (1994) PMID:8092824
